Pathway: polypeptide chain elongation
Organism: Listeria welshimeri serovar 6b (strain ATCC 35897 / DSM 20650 / CCUG 15529 / CIP 8149 / NCTC 11857 / SLCC 5334 / V8)

Class: Protein biosynthesis

Member: Elongation factor P, gene efp (lwe1370), UniProt A0AIF6
  Location: Cytoplasm
  Function: Involved in peptide bond synthesis. Stimulates efficient translation and peptide-bond synthesis on native or reconstituted 70S ribosomes in vitro. Probably functions indirectly by altering the affinity of the ribosome for aminoacyl-tRNA, thus increasing their reactivity as acceptors for peptidyl transferase.
  Evidence for the pathway: by sequence model
